MIBiG BGC0001496: actinokineosin

Organism: Actinokineospora spheciospongiae (NCBI taxon 909613)
Biosynthetic class: ribosomal, RiPP
Locus: AYXG01000139.1, positions 79318-88354
Annotation: completeness unknown, quality questionable.

Compounds
- actinokineosin: bioactivity: antibacterial

Genes, in cluster order
- UO65_3799 (EWC60869.1): hypothetical protein. predicted role: biosynthetic; domains PF13471
- UO65_3800 (EWC60870.1): hypothetical protein. predicted role: biosynthetic, additional; domains Stand_Alone_Lasso_RRE, PF05402
- UO65_3801 (EWC60871.1): putative asparagine synthetase. predicted role: biosynthetic; domains Asn_synthase
- UO65_3802 (EWC60872.1): hypothetical protein
- UO65_3803 (EWC60873.1): hypothetical protein. predicted role: transport
- UO65_3804 (EWC60874.1): ABC transporter, ATP-binding protein. predicted role: transport
- UO65_3805 (EWC60875.1): ABC transporter integral membrane protein
- UO65_3806 (EWC60876.1): putative integral membrane protein
- UO65_3807 (EWC60877.1): regulatory protein
- UO65_3808 (EWC60878.1): hypothetical protein
- UO65_3809 (EWC60879.1): two-component system sensor kinase. predicted role: regulatory

References: PMID 27813109, doi:10.1111/lam.12693